HMRA1 (SGD:S000000694)
Organism: Saccharomyces cerevisiae S288C
Type: Gene Ontology causal activity model

Annotated activities:
- HMRA1 acts in regulation of mating-type specific transcription, DNA-templated [PMID 1977088]
- HMRA1 has transcription corepressor activity [PMID 1977088]
Other statements:
- HMRA1 (located in nucleus) [PMID 8411150]